MNXR183872: reaction in the MetaNetX namespace

Reaction: CPD-18866 (MNXM1101052) + (2E,6E)-farnesyl diphosphate (MNXM1363833) + H(+) (MNXM1) = diphosphate (MNXM11) + bacteriochlorophyll d (MNXM730209)
Mass and charge balanced.
Compounds:
- CPD-18866 (MNXM1101052; seedM:cpd36624), C33H31MgN4O4*3, charge -1, SMILES [*]CC1=C2C=C3C(CC([*])[*])=C(C)C4=CC5=C(C(C)O)C(C)=C6C=C7[C@@H](C)[C@H](CCC(=O)[O-])C8=C9CC(=O)C1=C9N2[Mg](N65)(N78)~N43
- (2E,6E)-farnesyl diphosphate (MNXM1363833; chebi:175763), C15H25O7P2, charge -3, SMILES CC(C)=CCC/C(C)=C/CC/C(C)=C/COP(=O)([O-])OP(=O)([O-])[O-]
- H(+) (MNXM1; mnx:PROTON), H, charge 1, SMILES [H+]
- diphosphate (MNXM11; chebi:33019), HO7P2, charge -3, SMILES [H]OP(=O)([O-])OP(=O)([O-])[O-]
- bacteriochlorophyll d (MNXM730209; seedM:cpd25559), C48H56MgN4O4*3, charge 0, SMILES [*]CC1=C2C=C3C(CC([*])[*])=C(C)C4=CC5=C(C(C)O)C(C)=C6C=C7[C@@H](C)[C@H](CCC(=O)OC/C=C(\C)CC/C=C(\C)CCC=C(C)C)C8=C9CC(=O)C1=C9N2[Mg](N65)(N78)~N43
EC numbers: 2.5.1.bl

The same reaction in each source database:
- ModelSEED rxn41128: H+ + Farnesyldiphosphate + CPD-18866 = PPi + bacteriochlorophyll d
